Text mining of the figure suggests these Homo sapiens genes: UGCG, SGMS2, SGMS1

Caption: Ceramides are generated through de novo synthesis in the endoplasmic reticulum. In the de novo synthesis pathway, serine palmitoyltransferase converts serine and palmitate into dihydrosphingosine. In a series of reactions dihydrosphingosine is converted into ceramide. Complex sphingolipids can also be degraded into ceramide. In the salvage pathway, sphingosine is metabolized into ceramide by ceramide synthase, and glucosylceramide is degraded into ceramide by glucosyl ceramidase. In the sphingomyelin hydrolysis pathway, plasma membrane sphingomyelin is hydrolyzed into ceramide via sphingomyelinase. Compounds that inhibit various enzymes in the ceramide biosynthesis pathway are shown in green.
Paper: Aneuploid cell survival relies upon sphingolipid homeostasis. Yun-Chi Tang, et al. Cancer Res. ;77(19):5272-5286. PMC5772763, F1
Pathway figure: Aneuploid cell survival relies upon sphingolipid homeostasis
